EC 2.7.1.12, gluconokinase (SABIO-RK enzyme)
Other names: gluconate kinase; ATP:D-gluconate 6-phosphotransferase; gluconokinase (phosphorylating)
Class: Transferases > Transferring phosphorous-containing groups > Phosphotransferases with an alcohol group as acceptor

Reactions measured:
- ATP + D-Gluconate <-> ADP + 6-Phospho-D-gluconate